staphylokinase
KEGG ortholog K14198
Symbol: sak

Pathways:
  Cationic antimicrobial peptide (CAMP) resistance (map01503)
  Staphylococcus aureus infection (map05150)

References:
  Bokarewa MI et al. Staphylococcus aureus: Staphylokinase. Int J Biochem Cell Biol 38:504-9 (2006) PMID:16111912
